Candidate Homo sapiens genes, from OCR of the figure and alias matching: FOXP3, SERPINB9, GZMB, CD4

Caption: Role of GZMB, NRP1, SERPINB9, and ITPR1 transcripts in GV pathogenesis. (a) The decreased ITPR1 transcripts could lead to impaired calcium-NFAT signalling pathway, which might result in decreased GZMB and NRP1 transcripts. Further, the decreased SERPINB9 transcripts may result in increased granzyme B-mediated endogenous apoptosis of Tregs. Overall, the decreased GZMB, NRP1, SERPINB9, and ITPR1 transcripts result into decreased Treg suppressive capacity, which could lead to unchecked CD4+ and CD8+ T cells and thereby results into melanocytes' destruction contributing to GV pathogenesis, progression, and severity. (b) Upon calcium treatment, ITPR1 mRNA expression is increased which may lead to intracellular Treg calcium influx and calcium-NFAT signalling pathway, thereby results into increased GZMB and SERPINB9 transcripts, leading to increased Treg suppressive capacity. The increased Treg suppressive capacity controls the CD8+ and CD4+ T cells proliferation and IFN-γ production and thereby contributes to melanocytes survival.
Paper: Decreased GZMB, NRP1, ITPR1, and SERPINB9 Transcripts Lead to Reduced Regulatory T Cells Suppressive Capacity in Generalized Vitiligo Patients. Prashant S. Giri, et al. J Immunol Res. 2022;2022:3426717. PMC9500245, F6
Pathway figure: Decreased GZMB, NRP1, ITPR1, and SERPINB9 Transcripts Lead to Reduced Regulatory T Cells Suppressive Capacity in Generalized Vitiligo Patients
